Caption: Inhibition of polyamine biosynthesis by DFMO leads to increase S-adenosylmethionine decarboxylase (SAM-DC) activity ultimately diminishing tetrahydrofolate (THF) pools available for thymidine synthesis. When ornithine decarboxylase (ODC) is inhibited by DFMO, there is not only a decrease in polyamine pools, but also a rapid increase in SAM-DC that draws on THF pools to regenerate methionine and SAM. Witherspoon et al. propose that if the shunting of THF for increased SAM synthesis continues, the decrease in THF pools results in decreased synthesis of deoxythymidine monophosphare (dTMP), which becomes limiting, and induces cytostasis. It is by this mechanism that they posit that DFMO is an effective chemoprevention agent. The green arrows indicate increasing activity of the indicated enzyme or flux through the indicated pathway. Red arrows indicate decreased concentrations of the indicated polyamine or decreased availability of the THF metabolite substrate necessary for dTMP synthesis. Note that green arrows indicate an increase in spermidine/spermine N1-acetyltransferase (SSAT) activity in response to non-steroidal anti-inflammatory drugs (NSAID), which have been commonly used in combination with DFMO in CRC chemoprevention trials. This increase in polyamine catabolism could increase the flux through the pathway regenerating SAM when ODC is inhibited and thus synergize with DFMO in reducing the availability of THF for dTMP synthesis.
Paper: Say what? The activity of the polyamine biosynthesis inhibitor difluoromethylornithine (DFMO) in chemoprevention is a result of reduced thymidine pools?. Robert A. Casero. Cancer Discov. ;3(9):975-977. PMC3786367, F1
Pathway figure: Inhibition of polyamine biosynthesis by DFMO leads to increase S-adenosylmethionine decarboxylase (SAM-DC) activity ultimately diminishing tetrahydrofolate (THF) pools available for thymidine synthesis
